SNRPN: innate immunity interactions
Curated in InnateDB. Organism: Homo sapiens.

- EZH2 interacts with SNRPN (physical association). anti bait coimmunoprecipitation, epithelial cell, prostate gland, PMID 24457600; affinity chromatography technology, PMID 24457600
- RNF2 interacts with SNRPN (physical association). anti bait coimmunoprecipitation, epithelial cell, prostate gland, PMID 24457600; affinity chromatography technology, PMID 24457600
- SUZ12 interacts with SNRPN (physical association). anti bait coimmunoprecipitation, epithelial cell, prostate gland, PMID 24457600; affinity chromatography technology, PMID 24457600